One subsystem of Torres2019 - Contextualized P. pastoris GSMM under glucose growth and various oxygenation levels (BioModels MODEL1910040001), a genome-scale metabolic model of Komagataella pastoris: 14 reactions and 15 genes.

reaction | equation | compartment | EC | gene rule | PMID
triacylglycerol acylhydrolase | H2O + Phosphatidate, yeast-specific → H+ + 1-Acyl-sn-glycerol 3-phosphate + Average fatty acid | cytosol | 3.1.1.3 | COBRAProtein5 [PAS_chr2-1_0279] or COBRAProtein6 [PAS_chr2-1_0794] | -
triacylglycerol acylhydrolase | H2O + 1-Acyl-sn-glycerol 3-phosphate → H+ + Glycerol 3-phosphate + Average fatty acid | cytosol | 3.1.1.3 | COBRAProtein5 [PAS_chr2-1_0279] or COBRAProtein6 [PAS_chr2-1_0794] | -
glycerol-3-phosphatase | H2O + Glycerol 3-phosphate → Phosphate + Glycerol | cytosol | 3.1.3.21 | COBRAProtein324 [PAS_chr2-1_0016] | -
Glycerol dehydrogenase (NADP-dependent) | NADP + Glycerol → H+ + NADPH + Dihydroxyacetone | cytosol | 1.1.1.156 | COBRAProtein277 [PAS_chr1-1_0360] | -
alcohol dehydrogenase (glycerol) | NAD+ + Glycerol → H+ + NADH + D-Glyceraldehyde | cytosol | 1.1.1.21 | - | -
alcohol dehydrogenase (glycerol, NADP) | H+ + NADPH + D-Glyceraldehyde → NADP + Glycerol | cytosol | 1.1.1.2 | COBRAProtein106 [PAS_chr3_0744] or COBRAProtein277 [PAS_chr1-1_0360] | -
glycerol kinase | ATP + Glycerol → H+ + ADP + Glycerol 3-phosphate | cytosol | 2.7.1.30 | COBRAProtein802 [PAS_chr4_0783] | -
glycerol-3-phosphate dehydrogenase (NAD) | H+ + NADH + Dihydroxyacetone phosphate → NAD+ + Glycerol 3-phosphate | cytosol | 1.1.1.8 | COBRAProtein775 [PAS_chr2-2_0111] | -
Glycerophosphodiester phosphodiesterase (Glycerophosphocholine) | H2O + sn-glycero-3-Phosphocholine → H+ + Glycerol 3-phosphate + Choline | cytosol | 3.1.4.46 | COBRAProtein805 [PAS_chr2-2_0314] or COBRAProtein403 [PAS_chr3_0305] | -
phosphatidylcholine-diacylglycerol acyltransferase | Phosphatidylcholine, yeast-specific + 1,2-Diacylglycerol, yeast-specific → 1-Acyl-sn-glycerol-3-phosphocholine, yeast-specific + triglyceride, yeast-specific | cytosol | - | COBRAProtein293 [PAS_chr2-1_0878] | -
Triacylglycerol lipase, yeast-specific | H2O + triglyceride, yeast-specific → H+ + 1,2-Diacylglycerol, yeast-specific + Average fatty acid | cytosol | 3.1.1.3 | COBRAProtein962 [PAS_chr2-1_0694] or COBRAProtein963 [PAS_chr3_0218] or COBRAProtein964 [PAS_chr3_0467] or COBRAProtein103 [PAS_chr2-1_0466] or COBRAProtein5 [PAS_chr2-1_0279] or COBRAProtein6 [PAS_chr2-1_0794] | -
triglycerol synthesis | Average acyl-CoA + 1,2-Diacylglycerol, yeast-specific → CoA + triglyceride, yeast-specific | cytosol | 2.3.1.26 | COBRAProtein962 [PAS_chr2-1_0694] or COBRAProtein963 [PAS_chr3_0218] or COBRAProtein964 [PAS_chr3_0467] | -
glycerol-3-phosphate dehydrogenase (NAD), mitochondrial | H+ + NADH + Dihydroxyacetone phosphate → NAD+ + Glycerol 3-phosphate | mitochondria | 1.1.1.8 | COBRAProtein775 [PAS_chr2-2_0111] | -
glycerol-3-phosphate dehydrogenase (FAD), mitochondrial | FAD + Glycerol 3-phosphate → FADH2 + Dihydroxyacetone phosphate | mitochondria | 1.1.5.3 | COBRAProtein776 [PAS_chr3_0579] | -

Genes: COBRAProtein277, COBRAProtein293, COBRAProtein5, COBRAProtein6, COBRAProtein106, COBRAProtein775, COBRAProtein776, COBRAProtein324, COBRAProtein802, COBRAProtein805, COBRAProtein403, COBRAProtein962, COBRAProtein963, COBRAProtein964, COBRAProtein103

Subsystem: Glycerolipid Metabolism